Curated chemical-gene interactions, Comparative Toxicogenomics Database
Organism: Mus musculus

The compound results in increased expression of mRNA:
- Esr2 (PMID 12079510)

Interactions in context:
- the compound inhibits the reaction [Estradiol results in increased expression of ESR1 mRNA] (PMID 12079510)
- the compound inhibits the reaction [Estradiol results in increased expression of ESR1 protein] (PMID 12079510)
- the compound inhibits the reaction [Estradiol results in increased expression of FOS mRNA] (PMID 12079510)
- the compound inhibits the reaction [Estradiol results in increased expression of FOS protein] (PMID 12079510)
- the compound inhibits the reaction [Estradiol results in increased expression of IL1A mRNA] (PMID 12079510)
- the compound inhibits the reaction [Estradiol results in increased expression of IL1A protein] (PMID 12079510)

Compound: Toremifene (MeSH D017312)
